Regulog: PsrA - Shewanellaceae
Species: Shewanellaceae
Database: RegPrecise 3
Biological process: Fatty acid degradation
Effector: Oleate
Regulator family: TetR
Regulator type: Transcription factor
Regulation mode: repressor
Genomes: Shewanella sp MR-4 (25 genes); Shewanella sp MR-7 (25 genes); Shewanella sp ANA-3 (25 genes); Shewanella oneidensis MR-1 (25 genes); Shewanella piezotolerans WP3 (24 genes); Shewanella denitrificans OS217 (23 genes); Shewanella frigidimarina NCIMB 400 (25 genes); Shewanella putrefaciens CN-32 (26 genes); Shewanella loihica PV-4 (25 genes); Shewanella baltica OS155 (26 genes); Shewanella amazonensis SB2B (23 genes); Shewanella sp W3-18-1 (26 genes); Shewanella woodyi ATCC 51908 (24 genes); Shewanella pealeana ATCC 700345 (24 genes); Shewanella sediminis HAW-EB3 (27 genes); Shewanella halifaxensis HAW-EB4 (24 genes)
Most common sites: ATTTAAATAAGCGTTTAAAT, ATTTAAACGCTTATTTAAAT, TTTAAAAAGGATGTTTGAAT, ATTTAAACGAGTGTTTTAAA, ATTAAAACGTGTGTTTAATT, TTTAAATCACTTGTTTAAAA

Regulated gene orthologs, most conserved first:
- SO2935 (oxidoreductase, short-chain dehydrogenase/reductase family): 16 of 16 genomes (Shewmr4_1468, Shewmr7_1534, Shewana3_1528, SO_2935, swp_1930, Sden_2473, Sfri_2572, Sputcn32_2396, Shew_2409, Sbal_2694, Sama_2121, Sputw3181_1612, Swoo_2905, Spea_1649, Ssed_1692, Shal_2614)
- echH (enoyl-CoA hydratase/isomerase family protein): 16 of 16 genomes (Shewmr4_3240, Shewmr7_0749, Shewana3_0721, SO_3908, swp_0735, Sden_3229, Sfri_3336, Sputcn32_0764, Shew_0540, Sbal_3582, Sama_3052, Sputw3181_3411, Swoo_4199, Spea_3567, Ssed_0770, Shal_3661)
- sdhC (succinate dehydrogenase, cytochrome b556 subunit): 16 of 16 genomes (Shewmr4_1631, Shewmr7_1706, Shewana3_1706, SO_1927, swp_2955, Sden_2187, Sfri_2347, Sputcn32_2273, Shew_1651, Sbal_2519, Sama_1423, Sputw3181_1735, Swoo_1833, Spea_1784, Ssed_2818, Shal_2493)
- sdhD (succinate dehydrogenase subunit D): 16 of 16 genomes (Shewmr4_1632, Shewmr7_1707, Shewana3_1707, SO_1927.1, swp_2953, Sden_2186, Sfri_2346, Sputcn32_2272, Shew_1652, Sbal_2518, Sama_1424, Sputw3181_1736, Swoo_1834, Spea_1785, Ssed_2817, Shal_2492)
- sdhA (succinate dehydrogenase, flavoprotein subunit): 16 of 16 genomes (Shewmr4_1633, Shewmr7_1708, Shewana3_1708, SO_1928, swp_2952, Sden_2185, Sfri_2345, Sputcn32_2271, Shew_1653, Sbal_2517, Sama_1425, Sputw3181_1737, Swoo_1835, Spea_1786, Ssed_2816, Shal_2491)
- sdhB (succinate dehydrogenase, iron-sulfur protein): 16 of 16 genomes (Shewmr4_1634, Shewmr7_1709, Shewana3_1709, SO_1929, swp_2950, Sden_2184, Sfri_2344, Sputcn32_2270, Shew_1654, Sbal_2516, Sama_1426, Sputw3181_1738, Swoo_1836, Spea_1787, Ssed_2815, Shal_2490)
- fadH (NADP-dependent 2,4-dienoyl-CoA reductase): 16 of 16 genomes (Shewmr4_1910, Shewmr7_2068, Shewana3_1965, SO_2419, swp_2472, Sden_1900, Sfri_2144, Sputcn32_2077, Shew_1942, Sbal_2056, Sama_1724, Sputw3181_1935, Swoo_2300, Spea_2252, Ssed_2310, Shal_2030)
- fadI (fatty oxidation complex, beta subunit): 16 of 16 genomes (Shewmr4_1407, Shewmr7_1472, Shewana3_1460, SO_3089, swp_3140, Sden_1529, Sfri_2677, Sputcn32_2460, Shew_2426, Sbal_2761, Sama_2168, Sputw3181_1548, Swoo_3027, Spea_2599, Ssed_1628, Shal_2671)
- fadJ (fatty oxidation complex, alpha subunit): 16 of 16 genomes (Shewmr4_1408, Shewmr7_1473, Shewana3_1461, SO_3088, swp_3139, Sden_1530, Sfri_2676, Sputcn32_2459, Shew_2425, Sbal_2760, Sama_2167, Sputw3181_1549, Swoo_3026, Spea_2598, Ssed_1629, Shal_2670)
- gltA (citrate synthase): 16 of 16 genomes (Shewmr4_1630, Shewmr7_1705, Shewana3_1705, SO_1926, swp_2957, Sden_2189, Sfri_2348, Sputcn32_2274, Shew_1650, Sbal_2520, Sama_1422, Sputw3181_1734, Swoo_1832, Spea_1783, Ssed_2819, Shal_2494)
- fadD1 (long-chain-fatty-acid--CoA ligase): 16 of 16 genomes (Shewmr4_2177, Shewmr7_2254, Shewana3_2386, SO_2581, swp_2289, Sden_1625, Sfri_1733, Sputcn32_1761, Shew_2188, Sbal_1864, Sama_1934, Sputw3181_2264, Swoo_2110, Spea_2448, Ssed_2523, Shal_1832)
- fadB (fatty oxidation complex, alpha subunit): 16 of 16 genomes (Shewmr4_0018, Shewmr7_0016, Shewana3_0024, SO_0021, swp_0035, Sden_0015, Sfri_0013, Sputcn32_0013, Shew_0019, Sbal_0021, Sama_0032, Sputw3181_0013, Swoo_0021, Spea_0018, Ssed_0023, Shal_0016)
- fadA (fatty oxidation complex, beta subunit): 16 of 16 genomes (Shewmr4_0017, Shewmr7_0015, Shewana3_0023, SO_0020, swp_0034, Sden_0014, Sfri_0012, Sputcn32_0012, Shew_0018, Sbal_0020, Sama_0031, Sputw3181_0012, Swoo_0020, Spea_0017, Ssed_0022, Shal_0015)
- psrA (fatty acid degradation transcriptional regulator, TetR family): 16 of 16 genomes (Shewmr4_2050, Shewmr7_1925, Shewana3_2155, SO_2493, swp_2385, Sden_2116, Sfri_1888, Sputcn32_1862, Shew_2052, Sbal_2245, Sama_1816, Sputw3181_2147, Swoo_2543, Spea_2339, Ssed_2066, Shal_1945)
- fadE1 (oxidoreductase, acyl-CoA dehydrogenase family): 16 of 16 genomes (Shewmr4_2049, Shewmr7_1926, Shewana3_2154, SO_2492, swp_2386, Sden_2115, Sfri_1889, Sputcn32_1863, Shew_2051, Sbal_2244, Sama_1815, Sputw3181_2146, Swoo_2542, Spea_2338, Ssed_2067, Shal_1946)
- fadE2 (oxidoreductase, acyl-CoA dehydrogenase family): 16 of 16 genomes (Shewmr4_2146, Shewmr7_2223, Shewana3_2323, SO_2536, swp_2312, Sden_1764, Sfri_1869, Sputcn32_1791, Shew_2108, Sbal_2306, Sama_1870, Sputw3181_2234, Swoo_2604, Spea_2393, Ssed_1999, Shal_1890)
- acdH (acyl-CoA dehydrogenase family protein): 16 of 16 genomes (Shewmr4_1931, Shewmr7_2047, Shewana3_1984, SO_2395, swp_2502, Sden_1761, Sfri_2115, Sputcn32_2035, Shew_1961, Sbal_2077, Sama_1743, Sputw3181_1978, Swoo_2323, Spea_2081, Ssed_2292, Shal_2054)
- aceB (malate synthase A): 16 of 16 genomes (Shewmr4_2767, Shewmr7_2845, Shewana3_2943, SO_1483, swp_1433, Sden_1245, Sfri_1101, Sputcn32_1238, Shew_1275, Sbal_1316, Sama_2381, Sputw3181_2866, Swoo_1528, Spea_1290, Ssed_1414, Shal_1352)
- SO0881 (conserved hypothetical protein): 14 of 16 genomes (Shewmr4_0737, Shewmr7_3285, Shewana3_3397, SO_0881, swp_0761, Sfri_3287, Sputcn32_3121, Shew_0590, Sbal_3483, Sama_2999, Sputw3181_0822, Spea_3504, Ssed_3864, Shal_3598)
- SO0882 (oxidoreductase, GMC family): 14 of 16 genomes (Shewmr4_0738, Shewmr7_3284, Shewana3_3396, SO_0882, swp_0762, Sfri_3286, Sputcn32_3120, Shew_0591, Sbal_3482, Sama_2998, Sputw3181_0823, Spea_3503, Ssed_3863, Shal_3597)
- etfD (electron-transferring-flavoprotein dehydrogenase): 14 of 16 genomes (Shewmr4_0272, Shewmr7_3749, Shewana3_0273, SO_4453, swp_5010, Sputcn32_0388, Shew_0086, Sbal_0283, Sama_3523, Sputw3181_0242, Swoo_4794, Spea_4121, Ssed_4403, Shal_0121)
- fadD2 (long-chain-fatty-acid--CoA ligase): 14 of 16 genomes (Shewmr4_0883, Shewmr7_3139, Shewana3_3231, SO_3664, swp_3965, Sfri_3097, Sputcn32_0970, Shew_3084, Sbal_0956, Sputw3181_3197, Swoo_3995, Spea_3322, Ssed_3695, Shal_3395)
- aceA (isocitrate lyase): 12 of 16 genomes (Shewmr4_2766, Shewmr7_2844, Shewana3_2942, SO_1484, Sden_1246, Sfri_1102, Sputcn32_1239, Shew_1276, Sbal_1317, Sama_2380, Sputw3181_2865, Ssed_1415)
- etfB (electron transfer flavoprotein, beta subunit): 11 of 16 genomes (Shewmr4_1352, Shewmr7_1417, Shewana3_1405, SO_3145, Sden_2539, Sfri_2748, Sputcn32_2511, Sbal_2847, Sputw3181_1497, Swoo_3236, Ssed_1445)
- etfA (electron transfer flavoprotein, alpha subunit): 11 of 16 genomes (Shewmr4_1353, Shewmr7_1418, Shewana3_1406, SO_3144, Sden_2538, Sfri_2747, Sputcn32_2510, Sbal_2846, Sputw3181_1498, Swoo_3235, Ssed_1446)
- SO0080 (thioesterase superfamily protein): 9 of 16 genomes (swp_0119, Sden_0074, Sfri_3968, Shew_3772, Sama_0073, Swoo_4857, Spea_4183, Ssed_4456, Shal_0066)
- fadE3 (acyl-CoA dehydrogenase): 5 of 16 genomes (swp_3422, Shew_3003, Swoo_1504, Spea_1234, Shal_1266)
- Sbal_0657 (hypothetical protein): 4 of 16 genomes (Sden_0953, Sputcn32_3181, Sbal_0657, Sputw3181_0762)
- fadD3 (long-chain-fatty-acid--CoA ligase): 1 of 16 genomes (Ssed_1667)
